WNT signaling pathways affected by WNT6 in cancer
Emerging roles and biomarker potential of WNT6 in human cancers. Joana M. Ferreira, et al. Cell Commun Signal. 2024;22(NA). PMC11552340, F1

WNT signaling pathways affected by WNT6 in cancer. Both β-catenin-dependent (canonical [69–76]) and -independent (non-canonical [74, 75]) WNT signaling pathways have been linked to WNT6 in cancer, including ROR2, RYK, PTK7, and planar cell polarity (PCP). Upon engagement with its receptor molecules, WNT6 may trigger multiple signaling cascades, which ultimately result in the activation and upregulation of specific target genes

Possible Homo sapiens genes, matched automatically to the figure's text: WNT6, CTNNB1, ROR2, APC, STAT3, RHOA, ATF2, PTK7, RYK, JUN
